# TBC1 domain family member 21
KEGG ortholog K24798
Symbol: TBC1D21

## Functional classification
- KEGG Orthology (KO) > Brite Hierarchies > Protein families: genetic information processing > Membrane trafficking
- Membrane trafficking > Exocytosis > Small GTPases and associated proteins > Rab associated proteins

## Genes in model organisms
- Homo sapiens (human): TBC1D21
- Mus musculus (house mouse): Tbc1d21
- Rattus norvegicus (rat): Tbc1d21

## Cross-references
- GO: 0005096 0017137

## References
- Ishibashi K et al. Identification and characterization of a novel Tre-2/Bub2/Cdc16 (TBC) protein that possesses Rab3A-GAP activity. Genes Cells 14:41-52 (2009) PMID:19077034
